Relations of Homo sapiens DYDC2 in Comparative Toxicogenomics Database, through Pathway Commons
Pathway Commons computed the links between genes from records about chemicals. Many just mean that two genes share a chemical or a treatment in the cited papers.

DYDC2 has its expression controlled by NOG [PMID 27188386]; PPARA [PMID 19710929].
DYDC2 is affected by aldehyde [PMID 25014914]; all-trans-retinoic acid [PMID 23724009]; atrazine [PMID 22378314]; benzo[a]pyrene [PMID 27901495]; benzo[e]pyrene [PMID 30157460]; butanal [PMID 26079696]; copper(II) sulfate [PMID 19549813]; cyclosporin A [PMID 21632981, 25562108]; dicrotophos [PMID 28302478]; dorsomorphin [PMID 27188386]; ethyl methanesulfonate [PMID 23649840]; ethylparaben [PMID 37690743]; formaldehyde [PMID 23649840]; methapyrilene [PMID 30157460]; methyl methanesulfonate [PMID 23649840]; pentanal [PMID 26079696]; phenylmercury acetate [PMID 26272509, 27188386]; pirinixic acid [PMID 19710929]; propanal [PMID 26079696]; quercetin [PMID 21632981]; sodium arsenite [PMID 29301061]; valproic acid [PMID 29154799].